Alpha-ribazole biosynthesis in Nitratidesulfovibrio vulgaris (strain ATCC 29579 / DSM 644 / CCUG 34227 / NCIMB 8303 / VKM B-1760 / Hildenborough) (Desulfovibrio vulgaris)

Class: Nucleoside biosynthesis

Sub-pathway: alpha-ribazole from 5,6-dimethylbenzimidazole
Step 1 of 2: Nicotinate-nucleotide--dimethylbenzimidazole phosphoribosyltransferase, gene cobT (DVU_3279), UniProt Q725Z4, EC 2.4.2.21
  5,6-dimethylbenzimidazole + nicotinate beta-D-ribonucleotide = alpha-ribazole 5'-phosphate + nicotinate + H(+) [RHEA:11196]
  Evidence for the pathway: by sequence model
